Pathway: fatty acid beta-oxidation
Organism: Psychrobacter arcticus (strain DSM 17307 / VKM B-2377 / 273-4)

Class: Lipid metabolism

Member: 3-ketoacyl-CoA thiolase, gene fadA (Psyc_1933), UniProt Q4FQC7, EC 2.3.1.16
  an acyl-CoA + acetyl-CoA = a 3-oxoacyl-CoA + CoA [RHEA:21564]
  Location: Cytoplasm
  Evidence for the pathway: by sequence model
Member: Fatty acid oxidation complex subunit alpha, gene fadB (Psyc_1934), UniProt Q4FQC6, EC 4.2.1.17, 5.1.2.3, 5.3.3.8, 1.1.1.35
  a (3S)-3-hydroxyacyl-CoA + NAD(+) = a 3-oxoacyl-CoA + NADH + H(+) [RHEA:22432]
  a (3S)-3-hydroxyacyl-CoA = a (2E)-enoyl-CoA + H2O [RHEA:16105]
  a 4-saturated-(3S)-3-hydroxyacyl-CoA = a (3E)-enoyl-CoA + H2O [RHEA:20724]
  (3S)-3-hydroxybutanoyl-CoA = (3R)-3-hydroxybutanoyl-CoA [RHEA:21760]
  a (3Z)-enoyl-CoA = a 4-saturated (2E)-enoyl-CoA [RHEA:45900]
  a (3E)-enoyl-CoA = a 4-saturated (2E)-enoyl-CoA [RHEA:45228]
  Function: Involved in the aerobic and anaerobic degradation of long-chain fatty acids via beta-oxidation cycle. Catalyzes the formation of 3-oxoacyl-CoA from enoyl-CoA via L-3-hydroxyacyl-CoA. It can also use D-3-hydroxyacyl-CoA and cis-3-enoyl-CoA as substrate.
  Evidence for the pathway: by sequence model
